# NRT1:2
Organism: Arabidopsis thaliana

Ligands in cell-cell communication lists:
- PAP3 (Purple acid phosphatase 3): listed by PlantPhoneDB; from IntAct; from BIOGRID